ModelSEED model template for mycobacteria. Each reaction is followed by the functional roles that bring it into a model.

H2O + H+ + Malonyl-CoA + Feruloyl-CoA + Hexanoyl-CoA => 3 CoA + 2 CO2 + 1-Dehydro-[6]-gingerdione (rxn15793; gapfilling)
4 H+ + 1-Dehydro-[6]-gingerdione <=> [6]-Gingerol (rxn15796; gapfilling)
4 H+ + 1-(4-Hydroxyphenyl)-1-decene-3,5-dione <=> 5-Hydroxy-1-(4-hydroxyphenyl)-3-decanone (rxn15794; gapfilling)
5-Hydroxy-1-(4-hydroxyphenyl)-3-decanone => 1-(3,4-Dihydroxyphenyl)-5-hydroxy-3-decanone (rxn15798; gapfilling)
4 H+ + 1-(3,4-Dihydroxyphenyl)-1-decene-3,5-dione <=> 1-(3,4-Dihydroxyphenyl)-5-hydroxy-3-decanone (rxn15795; gapfilling)
1-(4-Hydroxyphenyl)-1-decene-3,5-dione => 1-(3,4-Dihydroxyphenyl)-1-decene-3,5-dione (rxn15797; gapfilling)

Name of this pathway: Stilbenoid, diarylheptanoid and gingerol biosynthesis